Organism: Equus caballus (Horse)

Member: Aldehyde dehydrogenase 1A1, gene ALDH1A1, UniProt P15437, EC 1.2.1.19, 1.2.1.28, 1.2.1.3, 1.2.1.36
  an aldehyde + NAD(+) + H2O => a carboxylate + NADH + 2 H(+) [RHEA:16185]
  all-trans-retinal + NAD(+) + H2O => all-trans-retinoate + NADH + 2 H(+) [RHEA:42080]
  9-cis-retinal + NAD(+) + H2O => 9-cis-retinoate + NADH + 2 H(+) [RHEA:42084]
  11-cis-retinal + NAD(+) + H2O => 11-cis-retinoate + NADH + 2 H(+) [RHEA:47132]
  13-cis-retinal + NAD(+) + H2O => 13-cis-retinoate + NADH + 2 H(+) [RHEA:67332]
  3-deoxyglucosone + NAD(+) + H2O => 2-dehydro-3-deoxy-D-gluconate + NADH + 2 H(+) [RHEA:67244]
  (E)-4-hydroxynon-2-enal + NAD(+) + H2O => (E)-4-hydroxynon-2-enoate + NADH + 2 H(+) [RHEA:67248]
  malonaldehyde + NAD(+) + H2O => 3-oxopropanoate + NADH + 2 H(+) [RHEA:67252]
  hexanal + NAD(+) + H2O => hexanoate + NADH + 2 H(+) [RHEA:67276]
  propanal + NAD(+) + H2O => propanoate + NADH + 2 H(+) [RHEA:67256]
  acetaldehyde + NAD(+) + H2O => acetate + NADH + 2 H(+) [RHEA:25294]
  benzaldehyde + NAD(+) + H2O => benzoate + NADH + 2 H(+) [RHEA:11840]
  4-aminobutanal + NAD(+) + H2O => 4-aminobutanoate + NADH + 2 H(+) [RHEA:19105]
  D-glyceraldehyde + NAD(+) + H2O => (R)-glycerate + NADH + 2 H(+) [RHEA:30783]
  acrolein + NAD(+) + H2O => acrylate + NADH + 2 H(+) [RHEA:69084]
  butanal + NAD(+) + H2O => butanoate + NADH + 2 H(+) [RHEA:69088]
  pentanal + NAD(+) + H2O => pentanoate + NADH + 2 H(+) [RHEA:69092]
  heptanal + NAD(+) + H2O => heptanoate + NADH + 2 H(+) [RHEA:44108]
  octanal + NAD(+) + H2O => octanoate + NADH + 2 H(+) [RHEA:44100]
  nonanal + NAD(+) + H2O => nonanoate + NADH + 2 H(+) [RHEA:69759]
  decanal + NAD(+) + H2O => decanoate + NADH + 2 H(+) [RHEA:44104]
  undecanal + NAD(+) + H2O => undecanoate + NADH + 2 H(+) [RHEA:88099]
  dodecanoate + NADH + 2 H(+) => dodecanal + NAD(+) + H2O [RHEA:44168]
  tridecanal + NAD(+) + H2O => tridecanoate + NADH + 2 H(+) [RHEA:88103]
  (Z)-hept-4-enal + NAD(+) + H2O => (Z)-hept-4-enoate + NADH + 2 H(+) [RHEA:88111]
  (E)-non-2-enal + NAD(+) + H2O => (E)-non-2-enoate + NADH + 2 H(+) [RHEA:69767]
  (E)-cinnamaldehyde + NAD(+) + H2O => (E)-cinnamate + NADH + 2 H(+) [RHEA:88115]
  3-phenylpropanal + NAD(+) + H2O => 3-phenylpropanoate + NADH + 2 H(+) [RHEA:88119]
  Location: Cytoplasm, cytosol. Cell projection, axon
  Evidence for the pathway: by similarity

Pathway: retinol metabolism (cofactor metabolism) in Equus caballus (Horse).
